Zc3hav1 (MGI:MGI:1926031)
Organism: Mus musculus
Type: Gene Ontology causal activity model

Annotated activities:
- Zc3hav1 has DEAD/H-box RNA helicase binding [sequence orthology: PMID 21102435]
- Zc3hav1 acts causally upstream of or within positive regulation of canonical NF-kappaB signal transduction [sequence orthology: PMID 21102435]
- Zc3hav1 acts causally upstream of or within response to virus [sequence orthology: GO_REF:0000008]
- Zc3hav1 acts causally upstream of or within positive regulation of ATP-dependent activity [sequence orthology: PMID 21102435]
- Zc3hav1 acts causally upstream of or within positive regulation of type I interferon production [direct assay: PMID 21102435]
- Zc3hav1 acts causally upstream of or within cellular response to exogenous dsRNA [direct assay: PMID 21102435]
Other statements:
- PR:000044350 (located in late endosome (part of fibroblast)) [mutant phenotype: PMID 23776219]
- PR:000044350 (located in lysosome (part of fibroblast)) [mutant phenotype: PMID 23776219]
- Q8K302 (located in cytoplasm) [direct assay: PMID 23776219]
- Q8K302 (located in nucleus) [direct assay: PMID 23776219]
- Zc3hav1 (located in cytoplasm) [sequence orthology: PMID 21102435]